A compound

## Properties
Formula: C7H11N
Exact mass: 109.0891
Mol weight: 109.17

## Reactions
N-Cyclohexylformamide <=> this compound + H2O (R05771, EC 4.2.1.103)

## Pathways
Caprolactam degradation (map00930)
Microbial metabolism in diverse environments (map01120)

This compound is Cyclohexyl isocyanide.
KEGG compound C11520
Also called: N-Cyclohexylisocyanide; Cyclohexaneisonitrile

## Cross-references
CAS: 931-53-3
PubChem: 13688
ChEBI: 17966
PDB-CCD: CYI[PDBj]
J-GLOBAL: J298.513F
